MAPK signaling pathway
Pan troglodytes pathway, WikiPathways WP880
This pathway was inferred from Homo sapiens pathway WP382 (r95114)] with a 98.0% conversion rate.
Classified as: mitogen activated protein kinase signaling pathway

The mitogen-activated protein kinase (MAPK) cascade is a highly conserved module that is involved in various cellular functions, including cell proliferation, differentiation and migration. Mammals express at least four distinctly regulated groups of MAPKs, extracellular signal-related kinases (ERK)-1/2, Jun amino-terminal kinases (JNK1/2/3), p38 proteins (p38alpha/beta/gamma/delta) and ERK5, that are activated by specific MAPKKs: MEK1/2 for ERK1/2, MKK3/6 for the p38, MKK4/7 (JNKK1/2) for the JNKs, and MEK5 for ERK5. Each MAPKK, however, can be activated by more than one MAPKKK, increasing the complexity and diversity of MAPK signalling. Presumably each MAPKKK confers responsiveness to distinct stimuli. For example, activation of ERK1/2 by growth factors depends on the MAPKKK c-Raf, but other MAPKKKs may activate ERK1/2 in response to pro-inflammatory stimuli.

Source: KEGG

Interactions:
- Heteromeric G-protein -> IP3 (dashed line)
- IP3 -> [Phosphatidylinositol signaling system] (dashed line)
- IP3 -> Ca²⁺
- Ca²⁺ -> (RASGRP4, RASGRP1, RASGRF2, RASGRP2, RASGRP3, RASGRF1)
- Ca²⁺ -> (PPP3CB, PPP3CC, PPP3R2, PPP3CA, PPP3R1) (dashed line)
- (RASGRP4, RASGRP1, RASGRF2, RASGRP2, RASGRP3, RASGRF1) -> (RRAS {P}, HRAS {P}, RRAS2 {P}, MRAS {P}, NRAS {P}, KRAS {P})
- (RRAS {P}, HRAS {P}, RRAS2 {P}, MRAS {P}, NRAS {P}, KRAS {P}) -> MOS:BRAF:RAF1 {P} complex
- MOS:BRAF:RAF1 {P} complex -> (MAP2K1 {P at Ser222, P at Ser218}, MAP2K2 {P at Ser226, P at Ser222})
- (MAP2K1 {P at Ser222, P at Ser218}, MAP2K2 {P at Ser226, P at Ser222}) -> (MAPK1 {P at Thr185, P at Tyr187}, MAPK3 {P at Thr202, P at Tyr204})
- (MAPK1 {P at Thr185, P at Tyr187}, MAPK3 {P at Thr202, P at Tyr204}) -> MAPT {P}
- (MAPK1 {P at Thr185, P at Tyr187}, MAPK3 {P at Thr202, P at Tyr204}) -> (PLA2G4D {P}, PLA2G4C {P}, PLA2G4A {P}, PLA2G4F {P}, PLA2G4B {P}, PLA2G4E {P})
- (MAPK1 {P at Thr185, P at Tyr187}, MAPK3 {P at Thr202, P at Tyr204}) -> (RPS6KA3 {P}, MKNK1 {P}, MKNK2 {P})
- (MAPK1 {P at Thr185, P at Tyr187}, MAPK3 {P at Thr202, P at Tyr204}) -> ELK4 {P}
- ELK4 {P} is linked to SRF
- SRF drives transcription or translation of c-fos
- c-fos drives transcription or translation of Proliferation, differentiation
- (PPP3CB, PPP3CC, PPP3R2, PPP3CA, PPP3R1) -> NFATC1 {P}
- cAMP -> PRKACA:PRKACB:PRKACG complex
- cAMP -> RAPGEF2
- RAPGEF2 -> (RRAS {P}, HRAS {P}, RRAS2 {P}, MRAS {P}, NRAS {P}, KRAS {P})
- Ca²⁺ -> Ca²⁺ (catalysed by Calcium channels)
- DAG -> (PRKCD, PRKCG, PRKCA)
- (PRKCD, PRKCG, PRKCA) -> MOS:BRAF:RAF1 {P} complex
- (PRKCD, PRKCG, PRKCA) -> (RRAS {P}, HRAS {P}, RRAS2 {P}, MRAS {P}, NRAS {P}, KRAS {P})
- PRKACA -> (RAP1A {P}, RAP1B {P at Ser179})
- (RAP1A {P}, RAP1B {P at Ser179}) -> BRAF
- BDNF binds (NTRK1, NTRK2)
- (NTRK1, NTRK2) is linked to GRB2
- GRB2 -> (RRAS {P}, HRAS {P}, RRAS2 {P}, MRAS {P}, NRAS {P}, KRAS {P}) (catalysed by (SOS2, SOS1))
- MKNK1 {P} -> ATF4 {P}
- EGF binds EGFR
- EGFR is linked to GRB2
- ELK1 {P at Ser389, P at Ser383, P at Ser324} is linked to SRF
- Fibroblast growth factors binds (FGFR1, FGFR2, FGFR3, FGFR4)
- (FGFR1, FGFR2, FGFR3, FGFR4) is linked to GRB2
- PTP (PTPN7, PTPRR, PTPN5, DUSP3) -| JNK (MAPK9 {P}, MAPK10 {P}, MAPK8 {P})
- PTP (PTPN7, PTPRR, PTPN5, DUSP3) -| p38 (MAPK14 {P}, MAPK12 {P}, MAPK13 {P}, MAPK11 {P})
- JNK (MAPK9 {P}, MAPK10 {P}, MAPK8 {P}) -| NFATC1 {P}
- JNK (MAPK9 {P}, MAPK10 {P}, MAPK8 {P}) -> JUN {P at Ser73, P at Ser63}:JUND {P} complex
- JNK (MAPK9 {P}, MAPK10 {P}, MAPK8 {P}) -> (ATF2 {P}, ELK1 {P}, TP53 {P})
- JUN {P at Ser73, P at Ser63}:JUND {P} complex drives transcription or translation of Proliferation, differentiation, inflammation ([Apoptosis])
- p38 (MAPK14 {P}, MAPK12 {P}, MAPK13 {P}, MAPK11 {P}) -> (ATF2 {P}, ELK1 {P}, TP53 {P})
- p38 (MAPK14 {P}, MAPK12 {P}, MAPK13 {P}, MAPK11 {P}) -> (MEF2C {P}, MAX {P}, ELK4 {P}, DDIT3 {P})
- p38 (MAPK14 {P}, MAPK12 {P}, MAPK13 {P}, MAPK11 {P}) -> RPS6KA5 {P}
- (MEF2C {P}, MAX {P}, ELK4 {P}, DDIT3 {P}) drives transcription or translation of Proliferation, differentiation, inflammation ([Apoptosis])
- PTPRR -| (MAPK1 {P at Thr185, P at Tyr187}, MAPK3 {P at Thr202, P at Tyr204})
- (NF1, RASA1) -| (RRAS {P}, HRAS {P}, RRAS2 {P}, MRAS {P}, NRAS {P}, KRAS {P})
- (PDGFB, PDGFA) binds PDGFRB
- PDGFRB is linked to GRB2
- MKP (DUSP1, DUSP10, DUSP4, DUSP8, DUSP7, DUSP9, DUSP2, DUSP16, DUSP6) -| (MAPK1 {P at Thr185, P at Tyr187}, MAPK3 {P at Thr202, P at Tyr204})
- MKP (DUSP1, DUSP10, DUSP4, DUSP8, DUSP7, DUSP9, DUSP2, DUSP16, DUSP6) -| MAPK13 {P}
- (GNA12, GNG12) -> RASA2
- RASA2 -| (RRAS {P}, HRAS {P}, RRAS2 {P}, MRAS {P}, NRAS {P}, KRAS {P})
- MAP3K8 -> (MAP2K1 {P at Ser222, P at Ser218}, MAP2K2 {P at Ser226, P at Ser222})
- LRRK2 stimulates MAP2K4 {P} (PMID 22539006)
- MAP2K4 {P} -> JNK (MAPK9 {P}, MAPK10 {P}, MAPK8 {P})
- MAP4K3 -> MAP3K1 {P}
- MAP3K1 {P} -> MAP2K4 {P}
- MAP4K4 -> MAP3K1 {P}
- MAP4K1 -> MAP3K11 {P}
- MAP3K11 {P} -> MAP2K7 {P}
- MAP2K7 {P} -> JNK (MAPK9 {P}, MAPK10 {P}, MAPK8 {P})
- (RAC2, RAC1, CDC42, RAC3) -> MAP3K1 {P}
- (RAC2, RAC1, CDC42, RAC3) -> (PAK2, PAK1)
- PAK1 -> MAP3K2 {P}
- (HSPA8, HSPA6, HSPA1A (HSPA1B), HSPA1B, HSPA1L, HSPA2) -| JNK (MAPK9 {P}, MAPK10 {P}, MAPK8 {P})
- TP53 {P} -> [p53 signaling pathway]
- (AKT3, AKT2, AKT1) -| MAP2K4 {P}
- (AKT3, AKT2, AKT1) -| MAP3K5 {P}
- MAP3K5 {P} -> (MAP2K3 {P}, MAP2K6 {P})
- (MAP2K3 {P}, MAP2K6 {P}) -> MAPK12 {P}
- PPM1A -| MAP2K7 {P}
- PPM1A -| (MAP2K3 {P}, MAP2K6 {P})
- TNLG1F (TNF) binds TNFRSF1A
- (IL1A, IL1B) binds IL1R2
- (IL1R1, IL1R2) -> CASP3
- (IL1R1, IL1R2) -> TRAF2
- (IL1R1, IL1R2) -> TAB1 (dashed line)
- (IL1R1, IL1R2) -> TRAF6 (dashed line)
- CASP3 -> MAP3K1 {P}
- CASP3 -> (PAK2, PAK1)
- CASP3 -> (STK4, STK3)
- TRAF2 -> MAP3K1 {P}
- TRAF2 -> MAP4K2
- TRAF2 -> MAP3K5 {P}
- TAB1 -> MAP3K7 {P}
- MAP3K7 {P} -> (IKBKG (LOC100610002), IKBKB {P at Ser181, P at Ser177}, MAP3K14, CHUK {P at Thr23})
- MAP3K7 {P} -> NLK {P}
- (IKBKG (LOC100610002), IKBKB {P at Ser181, P at Ser177}, MAP3K14, CHUK {P at Thr23}) -> (NFKB1, NFKB2, RELA, RELB) (dashed line)
- (NFKB1, NFKB2, RELA, RELB) -> Proliferation, inflammation, anti-apoptosis (dashed line)
- NLK {P} -> [Wnt signaling pathway] (dashed line)
- TRAF6 is linked to TAB2
- TRAF6 is linked to ECSIT
- TAB2 -> MAP3K7 {P}
- FASLG binds FAS
- FAS -> DAXX
- DAXX -> MAP3K5 {P}
- (PPP5C, PPP5D1) -| MAP3K5 {P}
- (TGFB1, TGFB2, TGFB3) binds (TGFBR1, TGFBR2)
- (TGFBR1, TGFBR2) -> DAXX
- LPS binds CD14
- CD14 -> TAB1 (dashed line)
- PPM1B -| MAP3K7 {P}
- (MAPKAPK2 {P}, CDC25B {P}, MAPKAPK5 {P}, RPS6KA5 {P}, RPS6KA4 {P}, MAPKAPK3 {P}) -> HSPB1 {P}
- (MAPKAPK2 {P}, CDC25B {P}, MAPKAPK5 {P}, RPS6KA5 {P}, RPS6KA4 {P}, MAPKAPK3 {P}) -> ATF4 {P}
- DNA damage -> GADD45A (dashed line)
- GADD45A -> MAP3K4 (PMID 17726008)
- Serum, EGF, reactive oxygen species. or Srk tyrokinase downstream -> MAP2K5 (dashed line)
- MAP2K5 -> MAPK7 {P}
- MAPK7 {P} -> NR4A1 {P}
- NR4A1 {P} drives transcription or translation of Proliferation, differentiation

Also drawn, without a connecting line: (CRK, CRKL); (ARRB2, ARRB1); STMN1 {P}; FGF8; FGF4; FGF20; FGF9; FGF1; FGF21; FGF10; FGF2; FGF22; FGF11; FGF3; FGF23; NGF; FGF12; FGF18; FGF13; FGF5 (CFAP299); FGF17; NTF3; FGF14; FGF6; FGF16; NTF4; LAMTOR3; FGF7; FGF19; MAPK8IP3; MAP3K13; MAP3K12; ZAK (MAP3K20); MAP3K6

Genes and proteins (245): TRAF6, MEF2C, SRF, RPS6KA3, MAP2K3, ELK4, RAP1A, CRK, IL1A, PDGFB, AKT3, ECSIT, MAP3K13, RASGRP4, MAP3K7, MAPK9, GRB2, MKNK1, DUSP1, STMN1, ELK1, EGFR, PPP3CB, PPP3CC, MAP4K1, NFATC1, ARRB2, MAPT, RASGRP1, RAP1B, CD14, LOC100610002, BDNF, DAXX, MAPK10, TNF, MOS, STK4, MAPK14, IKBKB, ARRB1, LRRK2, CASP3, FLNA, PRKACA, MAPKAPK2, TNFRSF1A, MAP3K14, HSPB1, MAP3K20, GNA12, TGFB1, MAP3K1, MAP3K2, MAX, DUSP10, RASGRF2, MAP4K4, PDGFRB, TAB1, MAP3K4, GADD45A, MAP2K5, CDC25B, IL1R1, RAC2, PRKCD, PPP5C, MAP2K1, RAC1, PTPN7, IL1R2, TAB2, TGFBR1, MAPK1, PTPRR, PTPN5, PLA2G4D, BRAF, NTRK1, ATF2, MAP2K4, FOS, PRKCG, MYC, SOS2, TGFB2, MAPK7, DUSP4, CACNG3, HSPA8, MAPK12, MAPK8IP1, PPM1A, IL1B, TRAF2, MAPK13, TAOK1, MAP2K6, DUSP8, AKT2, MAPKAPK5, RASA2, DUSP7, PPP3R2, FGFR1, TGFB3, PPP3CA, EGF, DDIT3, MAP3K6, MAP3K8, NGF, CRKL, TAOK2, MAPK3, MAPK8, NR4A1, PRKCA, ATF4, NTF4, PDGFA, NTRK2, FASLG, PPM1B, FGFR2, CDC42, FGFR3, LAMTOR3, FGFR4, JUN, SOS1, JUND, RRAS, HRAS, RPS6KA5, MAP3K12, TP53, RRAS2, NFKB1, GNG12, PLA2G4C, NF1, RASGRP2, AKT1, RASGRP3, RASA1, RASGRF1, HSPA6, NTF3, RAPGEF2, PRKACB, HSPA1B, PRKACG, STK3, DUSP3, MAP4K3, CHUK, TGFBR2, NFKB2, MAP4K2, RELA, MAP2K7, RELB, PPP3R1, DUSP9, NLK, DUSP2, DUSP16, FAS, MKNK2, PLA2G4A, NFATC3, MAP3K5, MAP3K11, TAOK3, DUSP6, MAP2K2, PPP5D1, MAPK11, RPS6KA4, MAPKAPK3, RAC3, MAPK8IP2, MAPK8IP3, FLNB, FLNC, HSPA1L, HSPA2, MRAS, NRAS, KRAS, RAF1, PLA2G4F, PLA2G4B, PLA2G4E, CACNG2, CACNG5, CACNG4, CACNA2D3, CACNG8, CACNG7, CACNG6, CACNA1A, CACNA1B, CACNA1C, CACNA1D, CACNA1E, CACNA1F, CACNA1S, CACNA2D1, CACNB1, CACNB2, CACNB3, CACNB4, CACNG1, CACNA1I, CACNA1H, CACNA1G, CACNA2D2, CACNA2D4, FGF4, FGF1, FGF2, FGF3, CFAP299, FGF6, FGF7, FGF8, FGF9, FGF10, FGF11, FGF12, FGF13, FGF14, FGF20, FGF21, FGF22, FGF23, FGF18, FGF17, FGF16, FGF19, PAK2, PAK1

Metabolites: LPS, IP3, Ca²⁺, cAMP, DAG

Linked pathways: Wnt signaling pathway; Apoptosis; Cell cycle; p53 signaling pathway; Phosphatidylinositol signaling system
Diagram labels: Legend; Activating mutation; Fibroblast growth factors; Classical MAP kinase Pathway; Scaffold; JNK & p38 MAP kinase pathway; ERK5 pathway
References:
- Zhu X et al. (2002) The role of mitogen-activated protein kinase pathways in Alzheimer's disease. Neurosignals. PMID 12566928
- Chen Z et al. (2001) MAP kinases. Chem Rev. PMID 11749383
- Yang SH et al. (2003) Transcriptional regulation by the MAP kinase signaling cascades. Gene. PMID 14597384
- Chen CY et al. (2012) (G2019S) LRRK2 activates MKK4-JNK pathway and causes degeneration of SN dopaminergic neurons in a transgenic mouse model of PD. Cell Death Differ. PMID 22539006
- Takeda K et al. (2002) Neuronal p38 MAPK signalling: an emerging regulator of cell fate and function in the nervous system. Genes Cells. PMID 12390245
- Huang EJ et al. (2003) Trk receptors: roles in neuronal signal transduction. Annu Rev Biochem. PMID 12676795
- Tanoue T et al. (2002) Docking interactions in the mitogen-activated protein kinase cascades. Pharmacol Ther. PMID 12191611
- Abell AN et al. (2007) MEKK4 stimulation of p38 and JNK activity is negatively regulated by GSK3beta. J Biol Chem. PMID 17726008
- Cho H et al. (2003) Silica induces nuclear factor-kappaB activation through TAK1 and NIK in Rat2 cell line. Toxicol Lett. PMID 12849693
- Dent P et al. (2003) MAPK pathways in radiation responses. Oncogene. PMID 12947395
- Harper SJ et al. (2001) Signalling for survival and death in neurones: the role of stress-activated kinases, JNK and p38. Cell Signal. PMID 11369511